a phosphatidylglycerol phosphate + H2O = a phosphatidylglycerol + phosphate
Rhea reaction RHEA:16725

Left side:
- a phosphatidylglycerol phosphate [phosphatidylglycerol phosphate(3−)]: CHEBI:60522; formula C8H11O13P2R2, charge -3; SMILES [1*]C(=O)OCC(COP(=O)([O-])OCC(O)COP(=O)([O-])[O-])OC([2*])=O
- H2O [water]: CHEBI:15377; formula H2O, charge 0; SMILES O
Right side:
- a phosphatidylglycerol [phosphatidylglycerol(1−)]: CHEBI:60523; formula C8H12O10PR2, charge -1; SMILES [1*]C(=O)OCC(COP(=O)([O-])OCC(O)CO)OC([2*])=O
- phosphate [hydrogenphosphate]: CHEBI:43474; formula HO4P, charge -2; SMILES O=P([O-])([O-])O
Reaction SMILES (left to right): [1*]C(=O)OCC(COP(=O)([O-])OCC(O)COP(=O)([O-])[O-])OC([2*])=O.[H]O[H]>>[1*]C(=O)OCC(COP(=O)([O-])OCC(O)CO)OC([2*])=O.O=P([O-])([O-])O
Status: approved, chemically balanced.
Gene Ontology function: GO:0008962 phosphatidylglycerophosphatase activity

Literature: PMID:4292860
